EC 3.4.21.94: proprotein convertase 2

Other names: NEC 2; neuroendocrine convertase 2; PC2; prohormone convertase II
Class: Hydrolases (EC 3.-.-.-) > Acting on peptide bonds (peptidases) (EC 3.4.-.-) > Serine endopeptidases (EC 3.4.21.-)
Reaction catalysed:
- Release of protein hormones and neuropeptides from their precursors, generally by hydrolysis of -Lys-Arg-|- bonds
Comments:
- A calcium dependent enzyme, maximally active at about pH 5.5.
- Specificity is broader than that of prohormone convertase 1.
- Substrates include pro-opiomelanocortin, proenkephalin, prodynorphin, proinsulin and proluteinizing-hormone-releasing hormone.
- Unlike prohormone convertase 1, does not cleave prorenin or prosomatostatin.
- Usually processing of prodynorphin occurs at a bond in which P2 is Thr.
- Present in the regulated secretory pathway of neuroendocrine cells, commonly actin co-operatively with prohormone convertase 1.
- Belongs to peptidase family S8.

Swiss-Prot proteins (8 in 8 organisms):
- Bos taurus (Bovine): PCSK2 (Q9GLR0)
- Caenorhabditis elegans: egl-3 (G5ECN9)
- Drosophila melanogaster (Fruit fly): amon (Q9VBC7)
- Homo sapiens (Human): PCSK2 (P16519)
- Mus musculus (Mouse): Pcsk2 (P21661)
- Pongo abelii (Sumatran orangutan) (Pongo pygmaeus abelii): PCSK2 (Q5REC2)
- Rattus norvegicus (Rat): Pcsk2 (P28841)
- Sus scrofa (Pig): PCSK2 (Q03333)
